Compound: L-Aspartate 4-semialdehyde
KEGG compound C00441
Also called: Aspartate beta-semialdehyde; L-Aspartic 4-semialdehyde

[Properties]
- Formula: C4H7NO3
- Exact mass: 117.0426
- Mol weight: 117.10

[Reactions]
- L-Homoserine + NAD+ <=> L-Aspartate 4-semialdehyde + NADH + H+ (R01773, EC 1.1.1.3)
- L-Homoserine + NADP+ <=> L-Aspartate 4-semialdehyde + NADPH + H+ (R01775, EC 1.1.1.3)
- L-Aspartate 4-semialdehyde + Orthophosphate + NADP+ <=> 4-Phospho-L-aspartate + NADPH + H+ (R02291, EC 1.2.1.11)
- L-2,4-Diaminobutanoate + Pyruvate <=> L-Aspartate 4-semialdehyde + L-Alanine (R02293, EC 2.6.1.46)
- L-Glutamate + L-Aspartate 4-semialdehyde <=> 2-Oxoglutarate + L-2,4-Diaminobutanoate (R06977, EC 2.6.1.76)
- L-Aspartate 4-semialdehyde + 6-Deoxy-5-ketofructose 1-phosphate <=> 2-Amino-3,7-dideoxy-D-threo-hept-6-ulosonic acid + Hydroxypyruvaldehyde phosphate (R08568, EC 2.2.1.10)
- L-Aspartate 4-semialdehyde + Glycerone phosphate <=> 3-Amino-4-hydroxybenzoate + Orthophosphate + 2 H2O (R08650)
- Putrescine + L-Aspartate 4-semialdehyde + NADPH + H+ <=> Carboxyspermidine + H2O + NADP+ (R09079, EC 1.5.1.43)
- 1,3-Diaminopropane + L-Aspartate 4-semialdehyde + NADPH + H+ <=> Carboxynorspermidine + H2O + NADP+ (R09080, EC 1.5.1.43)
- L-Aspartate 4-semialdehyde + NAD+ + H2O <=> L-Aspartate + NADH + H+ (R09805, EC 1.2.1.-)
- L-Aspartate 4-semialdehyde + Pyruvate <=> (2S,4S)-4-Hydroxy-2,3,4,5-tetrahydrodipicolinate + H2O (R10147, EC 4.3.3.7)
- 2-Amino-4,5-dihydroxy-6-oxo-7-(phosphooxy)heptanoate <=> Glycerone phosphate + L-Aspartate 4-semialdehyde (R10673, EC 4.1.2.56)
- Hydrogen sulfide + L-Aspartate 4-semialdehyde + 2 Reduced ferredoxin + 2 H+ <=> L-Homocysteine + H2O + 2 Oxidized ferredoxin (R12505, EC 2.8.1.16)
- N1-[(S)-3-amino-3-carboxypropyl]agmatine + NADP+ + H2O <=> Agmatine + L-Aspartate 4-semialdehyde + NADPH + H+ (R13291, EC 1.5.1.55)

[Pathways]
- Glycine, serine and threonine metabolism (map00260)
- Monobactam biosynthesis (map00261)
- Cysteine and methionine metabolism (map00270)
- Lysine biosynthesis (map00300)
- Arginine and proline metabolism (map00330)
- Phenylalanine, tyrosine and tryptophan biosynthesis (map00400)
- Biosynthesis of various siderophores (map00975)
- Biosynthesis of various other secondary metabolites (map00997)
- Biosynthesis of various antibiotics (map00998)
- Metabolic pathways (map01100)
- Biosynthesis of secondary metabolites (map01110)
- Microbial metabolism in diverse environments (map01120)
- 2-Oxocarboxylic acid metabolism (map01210)
- Biosynthesis of amino acids (map01230)

[Modules]
- Lysine biosynthesis, succinyl-DAP pathway, aspartate => lysine (M00016)
- Methionine biosynthesis, aspartate => homoserine => methionine (M00017)
- Threonine biosynthesis, aspartate => homoserine => threonine (M00018)
- Ectoine biosynthesis, aspartate => ectoine (M00033)
- Lysine biosynthesis, acetyl-DAP pathway, aspartate => lysine (M00525)
- Lysine biosynthesis, DAP dehydrogenase pathway, aspartate => lysine (M00526)
- Lysine biosynthesis, DAP aminotransferase pathway, aspartate => lysine (M00527)
- Grixazone biosynthesis, aspartate 4-semialdehyde => grixazone B (M00905)
- Ectoine degradation, ectoine => aspartate (M00919)

[Cross-references]
- PubChem: 3730
- KNApSAcK: C00007469
- NIKKAJI: J457.019G
